# GTF2H4 (general transcription factor IIH subunit 4)

Organism: Homo sapiens
Source: CollecTRI2
Regulator class: candidate transcription cofactor
Content: signed links from curated resources and from text mining of abstracts (ExTRI2); counts in brackets are statements of an increase or a decrease

Activated targets (2):
- DNAH8 (dynein axonemal heavy chain 8): ExTRI2 (2 up, 0 down); PMID 33196848
- ERCC3 (ERCC excision repair 3, TFIIH core complex helicase subunit): ExTRI2 (2 up, 0 down); PMID 33196848

Targets with no sign in the literature, given a positive sign by the database's default rules (1):
- GAL (galanin and GMAP prepropeptide): ExTRI2; PMID 36041630
